Rifamycins
organism not stated, Comparative Toxicogenomics Database, MeSH D012294

Effects on cell and tissue processes:
- Rifamycins results in decreased leukocyte chemotaxis, in Neutrophils (PMID 12041742)
